asperterpenoid A (cpd39323) in ModelSEED biochemistry

formula C25H37O3, charge -1; SMILES CC(C)[C@H]1CC[C@@]2(C)CC[C@]3(CO)CC4=C(C(=O)[O-])CC[C@H]4[C@]4(C)C[C@@H]4[C@H]3[C@H]12; InChIKey IVOQOKYIPJPDKP-LQAIXYHKSA-M

ChEBI 167512

Formed in:
- 4 O2 + preasperterpenoid A + 4 reduced [NADPH--hemoprotein reductase] <=> 5 H2O + 5 H+ + asperterpenoid A + 4 oxidized [NADPH--hemoprotein reductase] (rxn56179)
Consumed in:
- 2 O2 + asperterpenoid A + 2 reduced [NADPH--hemoprotein reductase] <=> 3 H2O + 3 H+ + asperterpenoid B + 2 oxidized [NADPH--hemoprotein reductase] (rxn56180)
- O2 + asperterpenoid A + reduced [NADPH--hemoprotein reductase] <=> H2O + H+ + asperterpenoid C + oxidized [NADPH--hemoprotein reductase] (rxn56181)